Target: TLR6
Organism: Homo sapiens
Identifier: Q9Y2C9
Protein name: Toll-like receptor 6

Regulation collected from pathway and interaction resources:
- CD14 (Monocyte differentiation antigen CD14) acts on TLR6 [CellTalkDB, Cellinker, Reactome; PMID 32196115, 23350913]
- APOB (Apolipoprotein B-100) acts on TLR6 [CellTalkDB, Reactome; PMID 32196115]
- BTK (Tyrosine-protein kinase BTK) acts on TLR6 [HPRD, InnateDB, PhosphoPoint, SPIKE; PMID 12724322]
- CD36 (Platelet glycoprotein 4) acts on TLR6 [InnateDB, Reactome; PMID 20037584]
- IRAK4 (Interleukin-1 receptor-associated kinase 4) acts on TLR6 [CellTalkDB, Reactome; PMID 32196115]
- VCAN (Versican core protein) acts on TLR6 [Cellinker; PMID 23350913]
- ZG16B (Pancreatic adenocarcinoma up-regulated factor) acts on TLR6 [Cellinker, Fantom5, ICELLNET, Ramilowski2015, connectomeDB2020, iTALK, talklr; PMID 20802527]
- E2F4 (Transcription factor E2F4) regulates transcription of TLR6 [HTRIdb; PMID 17531812]
- HIF1A (Hypoxia-inducible factor 1-alpha) induces transcription of TLR6 [TFe, TRRUST, DoRothEA confidence A; PMID 18159247]
- Binding partners, no direction known: MYD88 [Cui2007, InnateDB, Wang; PMID 19717524]; TIRAP [Cui2007, Wang]; TLR1 [HINT, HPMR; PMID 23155421, 33961781, 16455995]; TLR2 [Cui2007, HINT, HPMR, HPRD, IntAct, KEGG, Macrophage, Wang; PMID 20067962, 23155421, 16455995, 12077222]; TRAP1 [HPRD, InnateDB; PMID 16482509]

Intercellular roles and location: adhesion, cell adhesion, cell surface, extracellular, intracellular, matrix adhesion, plasma membrane, plasma membrane transmembrane, receptor, transmembrane